BioModels BIOMD0000000595: Capuani2015 - Binding of Cbl and Grb2 to EGFR (Early Activation Model - EAM) (part 6 of 6)

Organism: Homo sapiens
Publication: PMID 26264748
Annotated as: GO:0007173

1262. R01UG dimerizes to  Da01UG: R01UG <=> Da01UG
   modifiers: SumML (raises the rate), R01UG
   rate = kbDIM * R01UG * SumML
1263. R01UL dimerizes to  Da01UL: R01UL <=> Da01UL
   modifiers: SumML (raises the rate), R01UL
   rate = kbDIM * R01UL * SumML
1264. R11UU dimerizes to  Da11UU: R11UU <=> Da11UU
   modifiers: SumML (raises the rate), R11UU
   rate = kbDIM * R11UU * SumML
1265. R11CU dimerizes to  Da11CU: R11CU <=> Da11CU
   modifiers: SumML (raises the rate), R11CU
   rate = kbDIM * R11CU * SumML
1266. R11LU dimerizes to  Da11LU: R11LU <=> Da11LU
   modifiers: SumML (raises the rate), R11LU
   rate = kbDIM * R11LU * SumML
1267. R11UG dimerizes to  Da11UG: R11UG <=> Da11UG
   modifiers: SumML (raises the rate), R11UG
   rate = kbDIM * R11UG * SumML
1268. R11UL dimerizes to  Da11UL: R11UL <=> Da11UL
   modifiers: SumML (raises the rate), R11UL
   rate = kbDIM * R11UL * SumML
1269. R11CG dimerizes to  Da11CG: R11CG <=> Da11CG
   modifiers: SumML (raises the rate), R11CG
   rate = kbDIM * R11CG * SumML
1270. R11CC dimerizes to  Da11CC: R11CC <=> Da11CC
   modifiers: SumML (raises the rate), R11CC
   rate = kbDIM * R11CC * SumML
1271. R11LG dimerizes to  Da11LG: R11LG <=> Da11LG
   modifiers: SumML (raises the rate), R11LG
   rate = kbDIM * R11LG * SumML
1272. R02UU dimerizes to  Da02UU: R02UU <=> Da02UU
   modifiers: SumML (raises the rate), R02UU
   rate = kbDIM * R02UU * SumML
1273. R02UG dimerizes to  Da02UG: R02UG <=> Da02UG
   modifiers: SumML (raises the rate), R02UG
   rate = kbDIM * R02UG * SumML
1274. R02UL dimerizes to  Da02UL: R02UL <=> Da02UL
   modifiers: SumML (raises the rate), R02UL
   rate = kbDIM * R02UL * SumML
1275. R12UU dimerizes to  Da12UU: R12UU <=> Da12UU
   modifiers: SumML (raises the rate), R12UU
   rate = kbDIM * R12UU * SumML
1276. R12CU dimerizes to  Da12CU: R12CU <=> Da12CU
   modifiers: SumML (raises the rate), R12CU
   rate = kbDIM * R12CU * SumML
1277. R12LU dimerizes to  Da12LU: R12LU <=> Da12LU
   modifiers: SumML (raises the rate), R12LU
   rate = kbDIM * R12LU * SumML
1278. R12UG dimerizes to  Da12UG: R12UG <=> Da12UG
   modifiers: SumML (raises the rate), R12UG
   rate = kbDIM * R12UG * SumML
1279. R12UL dimerizes to  Da12UL: R12UL <=> Da12UL
   modifiers: SumML (raises the rate), R12UL
   rate = kbDIM * R12UL * SumML
1280. R12CG dimerizes to  Da12CG: R12CG <=> Da12CG
   modifiers: SumML (raises the rate), R12CG
   rate = kbDIM * R12CG * SumML
1281. R12CC dimerizes to  Da12CC: R12CC <=> Da12CC
   modifiers: SumML (raises the rate), R12CC
   rate = kbDIM * R12CC * SumML
1282. R12LG dimerizes to  Da12LG: R12LG <=> Da12LG
   modifiers: SumML (raises the rate), R12LG
   rate = kbDIM * R12LG * SumML
1283. RL00UU dimerizes to  DiL00UU: RL00UU <=> DiL00UU
   modifiers: SumM (raises the rate), RL00UU
   rate = kbDIM * RL00UU * SumM
1284. RL10UU dimerizes to  DiL10UU: RL10UU <=> DiL10UU
   modifiers: SumM (raises the rate), RL10UU
   rate = kbDIM * RL10UU * SumM
1285. RL10CU dimerizes to  DiL10CU: RL10CU <=> DiL10CU
   modifiers: SumM (raises the rate), RL10CU
   rate = kbDIM * RL10CU * SumM
1286. RL10LU dimerizes to  DiL10LU: RL10LU <=> DiL10LU
   modifiers: SumM (raises the rate), RL10LU
   rate = kbDIM * RL10LU * SumM
1287. RL01UU dimerizes to  DiL01UU: RL01UU <=> DiL01UU
   modifiers: SumM (raises the rate), RL01UU
   rate = kbDIM * RL01UU * SumM
1288. RL01UG dimerizes to  DiL01UG: RL01UG <=> DiL01UG
   modifiers: SumM (raises the rate), RL01UG
   rate = kbDIM * RL01UG * SumM
1289. RL01UL dimerizes to  DiL01UL: RL01UL <=> DiL01UL
   modifiers: SumM (raises the rate), RL01UL
   rate = kbDIM * RL01UL * SumM
1290. RL11UU dimerizes to  DiL11UU: RL11UU <=> DiL11UU
   modifiers: SumM (raises the rate), RL11UU
   rate = kbDIM * RL11UU * SumM
1291. RL11CU dimerizes to  DiL11CU: RL11CU <=> DiL11CU
   modifiers: SumM (raises the rate), RL11CU
   rate = kbDIM * RL11CU * SumM
1292. RL11LU dimerizes to  DiL11LU: RL11LU <=> DiL11LU
   modifiers: SumM (raises the rate), RL11LU
   rate = kbDIM * RL11LU * SumM
1293. RL11UG dimerizes to  DiL11UG: RL11UG <=> DiL11UG
   modifiers: SumM (raises the rate), RL11UG
   rate = kbDIM * RL11UG * SumM
1294. RL11UL dimerizes to  DiL11UL: RL11UL <=> DiL11UL
   modifiers: SumM (raises the rate), RL11UL
   rate = kbDIM * RL11UL * SumM
1295. RL11CG dimerizes to  DiL11CG: RL11CG <=> DiL11CG
   modifiers: SumM (raises the rate), RL11CG
   rate = kbDIM * RL11CG * SumM
1296. RL11CC dimerizes to  DiL11CC: RL11CC <=> DiL11CC
   modifiers: SumM (raises the rate), RL11CC
   rate = kbDIM * RL11CC * SumM
1297. RL11LG dimerizes to  DiL11LG: RL11LG <=> DiL11LG
   modifiers: SumM (raises the rate), RL11LG
   rate = kbDIM * RL11LG * SumM
1298. RL02UU dimerizes to  DiL02UU: RL02UU <=> DiL02UU
   modifiers: SumM (raises the rate), RL02UU
   rate = kbDIM * RL02UU * SumM
1299. RL02UG dimerizes to  DiL02UG: RL02UG <=> DiL02UG
   modifiers: SumM (raises the rate), RL02UG
   rate = kbDIM * RL02UG * SumM
1300. RL02UL dimerizes to  DiL02UL: RL02UL <=> DiL02UL
   modifiers: SumM (raises the rate), RL02UL
   rate = kbDIM * RL02UL * SumM
1301. RL12UU dimerizes to  DiL12UU: RL12UU <=> DiL12UU
   modifiers: SumM (raises the rate), RL12UU
   rate = kbDIM * RL12UU * SumM
1302. RL12CU dimerizes to  DiL12CU: RL12CU <=> DiL12CU
   modifiers: SumM (raises the rate), RL12CU
   rate = kbDIM * RL12CU * SumM
1303. RL12LU dimerizes to  DiL12LU: RL12LU <=> DiL12LU
   modifiers: SumM (raises the rate), RL12LU
   rate = kbDIM * RL12LU * SumM
1304. RL12UG dimerizes to  DiL12UG: RL12UG <=> DiL12UG
   modifiers: SumM (raises the rate), RL12UG
   rate = kbDIM * RL12UG * SumM
1305. RL12UL dimerizes to  DiL12UL: RL12UL <=> DiL12UL
   modifiers: SumM (raises the rate), RL12UL
   rate = kbDIM * RL12UL * SumM
1306. RL12CG dimerizes to  DiL12CG: RL12CG <=> DiL12CG
   modifiers: SumM (raises the rate), RL12CG
   rate = kbDIM * RL12CG * SumM
1307. RL12CC dimerizes to  DiL12CC: RL12CC <=> DiL12CC
   modifiers: SumM (raises the rate), RL12CC
   rate = kbDIM * RL12CC * SumM
1308. RL12LG dimerizes to  DiL12LG: RL12LG <=> DiL12LG
   modifiers: SumM (raises the rate), RL12LG
   rate = kbDIM * RL12LG * SumM
1309. RL00UU dimerizes to  DaL00UU: RL00UU <=> DaL00UU
   modifiers: SumML (raises the rate), RL00UU
   rate = kbDIM * RL00UU * SumML
1310. RL10UU dimerizes to  DaL10UU: RL10UU <=> DaL10UU
   modifiers: SumML (raises the rate), RL10UU
   rate = kbDIM * RL10UU * SumML
1311. RL10CU dimerizes to  DaL10CU: RL10CU <=> DaL10CU
   modifiers: SumML (raises the rate), RL10CU
   rate = kbDIM * RL10CU * SumML
1312. RL10LU dimerizes to  DaL10LU: RL10LU <=> DaL10LU
   modifiers: SumML (raises the rate), RL10LU
   rate = kbDIM * RL10LU * SumML
1313. RL01UU dimerizes to  DaL01UU: RL01UU <=> DaL01UU
   modifiers: SumML (raises the rate), RL01UU
   rate = kbDIM * RL01UU * SumML
1314. RL01UG dimerizes to  DaL01UG: RL01UG <=> DaL01UG
   modifiers: SumML (raises the rate), RL01UG
   rate = kbDIM * RL01UG * SumML
1315. RL01UL dimerizes to  DaL01UL: RL01UL <=> DaL01UL
   modifiers: SumML (raises the rate), RL01UL
   rate = kbDIM * RL01UL * SumML
1316. RL11UU dimerizes to  DaL11UU: RL11UU <=> DaL11UU
   modifiers: SumML (raises the rate), RL11UU
   rate = kbDIM * RL11UU * SumML
1317. RL11CU dimerizes to  DaL11CU: RL11CU <=> DaL11CU
   modifiers: SumML (raises the rate), RL11CU
   rate = kbDIM * RL11CU * SumML
1318. RL11LU dimerizes to  DaL11LU: RL11LU <=> DaL11LU
   modifiers: SumML (raises the rate), RL11LU
   rate = kbDIM * RL11LU * SumML
1319. RL11UG dimerizes to  DaL11UG: RL11UG <=> DaL11UG
   modifiers: SumML (raises the rate), RL11UG
   rate = kbDIM * RL11UG * SumML
1320. RL11UL dimerizes to  DaL11UL: RL11UL <=> DaL11UL
   modifiers: SumML (raises the rate), RL11UL
   rate = kbDIM * RL11UL * SumML
1321. RL11CG dimerizes to  DaL11CG: RL11CG <=> DaL11CG
   modifiers: SumML (raises the rate), RL11CG
   rate = kbDIM * RL11CG * SumML
1322. RL11CC dimerizes to  DaL11CC: RL11CC <=> DaL11CC
   modifiers: SumML (raises the rate), RL11CC
   rate = kbDIM * RL11CC * SumML
1323. RL11LG dimerizes to  DaL11LG: RL11LG <=> DaL11LG
   modifiers: SumML (raises the rate), RL11LG
   rate = kbDIM * RL11LG * SumML
1324. RL02UU dimerizes to  DaL02UU: RL02UU <=> DaL02UU
   modifiers: SumML (raises the rate), RL02UU
   rate = kbDIM * RL02UU * SumML
1325. RL02UG dimerizes to  DaL02UG: RL02UG <=> DaL02UG
   modifiers: SumML (raises the rate), RL02UG
   rate = kbDIM * RL02UG * SumML
1326. RL02UL dimerizes to  DaL02UL: RL02UL <=> DaL02UL
   modifiers: SumML (raises the rate), RL02UL
   rate = kbDIM * RL02UL * SumML
1327. RL12UU dimerizes to  DaL12UU: RL12UU <=> DaL12UU
   modifiers: SumML (raises the rate), RL12UU
   rate = kbDIM * RL12UU * SumML
1328. RL12CU dimerizes to  DaL12CU: RL12CU <=> DaL12CU
   modifiers: SumML (raises the rate), RL12CU
   rate = kbDIM * RL12CU * SumML
1329. RL12LU dimerizes to  DaL12LU: RL12LU <=> DaL12LU
   modifiers: SumML (raises the rate), RL12LU
   rate = kbDIM * RL12LU * SumML
1330. RL12UG dimerizes to  DaL12UG: RL12UG <=> DaL12UG
   modifiers: SumML (raises the rate), RL12UG
   rate = kbDIM * RL12UG * SumML
1331. RL12UL dimerizes to  DaL12UL: RL12UL <=> DaL12UL
   modifiers: SumML (raises the rate), RL12UL
   rate = kbDIM * RL12UL * SumML
1332. RL12CG dimerizes to  DaL12CG: RL12CG <=> DaL12CG
   modifiers: SumML (raises the rate), RL12CG
   rate = kbDIM * RL12CG * SumML
1333. RL12CC dimerizes to  DaL12CC: RL12CC <=> DaL12CC
   modifiers: SumML (raises the rate), RL12CC
   rate = kbDIM * RL12CC * SumML
1334. RL12LG dimerizes to  DaL12LG: RL12LG <=> DaL12LG
   modifiers: SumML (raises the rate), RL12LG
   rate = kbDIM * RL12LG * SumML
1335. Di00UU loses partner: Di00UU <=> R00UU
   modifier: Di00UU
   rate = kuDIM * Di00UU
1336. Di10UU loses partner: Di10UU <=> R10UU
   modifier: Di10UU
   rate = kuDIM * Di10UU
1337. Di10CU loses partner: Di10CU <=> R10CU
   modifier: Di10CU
   rate = kuDIM * Di10CU
1338. Di10LU loses partner: Di10LU <=> R10LU
   modifier: Di10LU
   rate = kuDIM * Di10LU
1339. Di01UU loses partner: Di01UU <=> R01UU
   modifier: Di01UU
   rate = kuDIM * Di01UU
1340. Di01UG loses partner: Di01UG <=> R01UG
   modifier: Di01UG
   rate = kuDIM * Di01UG
1341. Di01UL loses partner: Di01UL <=> R01UL
   modifier: Di01UL
   rate = kuDIM * Di01UL
1342. Di11UU loses partner: Di11UU <=> R11UU
   modifier: Di11UU
   rate = kuDIM * Di11UU
1343. Di11CU loses partner: Di11CU <=> R11CU
   modifier: Di11CU
   rate = kuDIM * Di11CU
1344. Di11LU loses partner: Di11LU <=> R11LU
   modifier: Di11LU
   rate = kuDIM * Di11LU
1345. Di11UG loses partner: Di11UG <=> R11UG
   modifier: Di11UG
   rate = kuDIM * Di11UG
1346. Di11UL loses partner: Di11UL <=> R11UL
   modifier: Di11UL
   rate = kuDIM * Di11UL
1347. Di11CG loses partner: Di11CG <=> R11CG
   modifier: Di11CG
   rate = kuDIM * Di11CG
1348. Di11CC loses partner: Di11CC <=> R11CC
   modifier: Di11CC
   rate = kuDIM * Di11CC
1349. Di11LG loses partner: Di11LG <=> R11LG
   modifier: Di11LG
   rate = kuDIM * Di11LG
1350. Di02UU loses partner: Di02UU <=> R02UU
   modifier: Di02UU
   rate = kuDIM * Di02UU
1351. Di02UG loses partner: Di02UG <=> R02UG
   modifier: Di02UG
   rate = kuDIM * Di02UG
1352. Di02UL loses partner: Di02UL <=> R02UL
   modifier: Di02UL
   rate = kuDIM * Di02UL
1353. Di12UU loses partner: Di12UU <=> R12UU
   modifier: Di12UU
   rate = kuDIM * Di12UU
1354. Di12CU loses partner: Di12CU <=> R12CU
   modifier: Di12CU
   rate = kuDIM * Di12CU
1355. Di12LU loses partner: Di12LU <=> R12LU
   modifier: Di12LU
   rate = kuDIM * Di12LU
1356. Di12UG loses partner: Di12UG <=> R12UG
   modifier: Di12UG
   rate = kuDIM * Di12UG
1357. Di12UL loses partner: Di12UL <=> R12UL
   modifier: Di12UL
   rate = kuDIM * Di12UL
1358. Di12CG loses partner: Di12CG <=> R12CG
   modifier: Di12CG
   rate = kuDIM * Di12CG
1359. Di12CC loses partner: Di12CC <=> R12CC
   modifier: Di12CC
   rate = kuDIM * Di12CC
1360. Di12LG loses partner: Di12LG <=> R12LG
   modifier: Di12LG
   rate = kuDIM * Di12LG
1361. DiL00UU loses partner: DiL00UU <=> RL00UU
   modifier: DiL00UU
   rate = kuDIM * DiL00UU
1362. DiL10UU loses partner: DiL10UU <=> RL10UU
   modifier: DiL10UU
   rate = kuDIM * DiL10UU
1363. DiL10CU loses partner: DiL10CU <=> RL10CU
   modifier: DiL10CU
   rate = kuDIM * DiL10CU
1364. DiL10LU loses partner: DiL10LU <=> RL10LU
   modifier: DiL10LU
   rate = kuDIM * DiL10LU
1365. DiL01UU loses partner: DiL01UU <=> RL01UU
   modifier: DiL01UU
   rate = kuDIM * DiL01UU
1366. DiL01UG loses partner: DiL01UG <=> RL01UG
   modifier: DiL01UG
   rate = kuDIM * DiL01UG
1367. DiL01UL loses partner: DiL01UL <=> RL01UL
   modifier: DiL01UL
   rate = kuDIM * DiL01UL
1368. DiL11UU loses partner: DiL11UU <=> RL11UU
   modifier: DiL11UU
   rate = kuDIM * DiL11UU
1369. DiL11CU loses partner: DiL11CU <=> RL11CU
   modifier: DiL11CU
   rate = kuDIM * DiL11CU
1370. DiL11LU loses partner: DiL11LU <=> RL11LU
   modifier: DiL11LU
   rate = kuDIM * DiL11LU
1371. DiL11UG loses partner: DiL11UG <=> RL11UG
   modifier: DiL11UG
   rate = kuDIM * DiL11UG
1372. DiL11UL loses partner: DiL11UL <=> RL11UL
   modifier: DiL11UL
   rate = kuDIM * DiL11UL
1373. DiL11CG loses partner: DiL11CG <=> RL11CG
   modifier: DiL11CG
   rate = kuDIM * DiL11CG
1374. DiL11CC loses partner: DiL11CC <=> RL11CC
   modifier: DiL11CC
   rate = kuDIM * DiL11CC
1375. DiL11LG loses partner: DiL11LG <=> RL11LG
   modifier: DiL11LG
   rate = kuDIM * DiL11LG
1376. DiL02UU loses partner: DiL02UU <=> RL02UU
   modifier: DiL02UU
   rate = kuDIM * DiL02UU
1377. DiL02UG loses partner: DiL02UG <=> RL02UG
   modifier: DiL02UG
   rate = kuDIM * DiL02UG
1378. DiL02UL loses partner: DiL02UL <=> RL02UL
   modifier: DiL02UL
   rate = kuDIM * DiL02UL
1379. DiL12UU loses partner: DiL12UU <=> RL12UU
   modifier: DiL12UU
   rate = kuDIM * DiL12UU
1380. DiL12CU loses partner: DiL12CU <=> RL12CU
   modifier: DiL12CU
   rate = kuDIM * DiL12CU
1381. DiL12LU loses partner: DiL12LU <=> RL12LU
   modifier: DiL12LU
   rate = kuDIM * DiL12LU
1382. DiL12UG loses partner: DiL12UG <=> RL12UG
   modifier: DiL12UG
   rate = kuDIM * DiL12UG
1383. DiL12UL loses partner: DiL12UL <=> RL12UL
   modifier: DiL12UL
   rate = kuDIM * DiL12UL
1384. DiL12CG loses partner: DiL12CG <=> RL12CG
   modifier: DiL12CG
   rate = kuDIM * DiL12CG
1385. DiL12CC loses partner: DiL12CC <=> RL12CC
   modifier: DiL12CC
   rate = kuDIM * DiL12CC
1386. DiL12LG loses partner: DiL12LG <=> RL12LG
   modifier: DiL12LG
   rate = kuDIM * DiL12LG
1387. Da00UU loses partner: Da00UU <=> R00UU
   modifier: Da00UU
   rate = kuDIM * Da00UU
1388. Da10UU loses partner: Da10UU <=> R10UU
   modifier: Da10UU
   rate = kuDIM * Da10UU
1389. Da10CU loses partner: Da10CU <=> R10CU
   modifier: Da10CU
   rate = kuDIM * Da10CU
1390. Da10LU loses partner: Da10LU <=> R10LU
   modifier: Da10LU
   rate = kuDIM * Da10LU
1391. Da01UU loses partner: Da01UU <=> R01UU
   modifier: Da01UU
   rate = kuDIM * Da01UU
1392. Da01UG loses partner: Da01UG <=> R01UG
   modifier: Da01UG
   rate = kuDIM * Da01UG
1393. Da01UL loses partner: Da01UL <=> R01UL
   modifier: Da01UL
   rate = kuDIM * Da01UL
1394. Da11UU loses partner: Da11UU <=> R11UU
   modifier: Da11UU
   rate = kuDIM * Da11UU
1395. Da11CU loses partner: Da11CU <=> R11CU
   modifier: Da11CU
   rate = kuDIM * Da11CU
1396. Da11LU loses partner: Da11LU <=> R11LU
   modifier: Da11LU
   rate = kuDIM * Da11LU
1397. Da11UG loses partner: Da11UG <=> R11UG
   modifier: Da11UG
   rate = kuDIM * Da11UG
1398. Da11UL loses partner: Da11UL <=> R11UL
   modifier: Da11UL
   rate = kuDIM * Da11UL
1399. Da11CG loses partner: Da11CG <=> R11CG
   modifier: Da11CG
   rate = kuDIM * Da11CG
1400. Da11CC loses partner: Da11CC <=> R11CC
   modifier: Da11CC
   rate = kuDIM * Da11CC
1401. Da11LG loses partner: Da11LG <=> R11LG
   modifier: Da11LG
   rate = kuDIM * Da11LG
1402. Da02UU loses partner: Da02UU <=> R02UU
   modifier: Da02UU
   rate = kuDIM * Da02UU
1403. Da02UG loses partner: Da02UG <=> R02UG
   modifier: Da02UG
   rate = kuDIM * Da02UG
1404. Da02UL loses partner: Da02UL <=> R02UL
   modifier: Da02UL
   rate = kuDIM * Da02UL
1405. Da12UU loses partner: Da12UU <=> R12UU
   modifier: Da12UU
   rate = kuDIM * Da12UU
1406. Da12CU loses partner: Da12CU <=> R12CU
   modifier: Da12CU
   rate = kuDIM * Da12CU
1407. Da12LU loses partner: Da12LU <=> R12LU
   modifier: Da12LU
   rate = kuDIM * Da12LU
1408. Da12UG loses partner: Da12UG <=> R12UG
   modifier: Da12UG
   rate = kuDIM * Da12UG
1409. Da12UL loses partner: Da12UL <=> R12UL
   modifier: Da12UL
   rate = kuDIM * Da12UL
1410. Da12CG loses partner: Da12CG <=> R12CG
   modifier: Da12CG
   rate = kuDIM * Da12CG
1411. Da12CC loses partner: Da12CC <=> R12CC
   modifier: Da12CC
   rate = kuDIM * Da12CC
1412. Da12LG loses partner: Da12LG <=> R12LG
   modifier: Da12LG
   rate = kuDIM * Da12LG
1413. DaL00UU loses partner: DaL00UU <=> RL00UU
   modifier: DaL00UU
   rate = kuDIM * DaL00UU
1414. DaL10UU loses partner: DaL10UU <=> RL10UU
   modifier: DaL10UU
   rate = kuDIM * DaL10UU
1415. DaL10CU loses partner: DaL10CU <=> RL10CU
   modifier: DaL10CU
   rate = kuDIM * DaL10CU
1416. DaL10LU loses partner: DaL10LU <=> RL10LU
   modifier: DaL10LU
   rate = kuDIM * DaL10LU
1417. DaL01UU loses partner: DaL01UU <=> RL01UU
   modifier: DaL01UU
   rate = kuDIM * DaL01UU
1418. DaL01UG loses partner: DaL01UG <=> RL01UG
   modifier: DaL01UG
   rate = kuDIM * DaL01UG
1419. DaL01UL loses partner: DaL01UL <=> RL01UL
   modifier: DaL01UL
   rate = kuDIM * DaL01UL
1420. DaL11UU loses partner: DaL11UU <=> RL11UU
   modifier: DaL11UU
   rate = kuDIM * DaL11UU
1421. DaL11CU loses partner: DaL11CU <=> RL11CU
   modifier: DaL11CU
   rate = kuDIM * DaL11CU
1422. DaL11LU loses partner: DaL11LU <=> RL11LU
   modifier: DaL11LU
   rate = kuDIM * DaL11LU
1423. DaL11UG loses partner: DaL11UG <=> RL11UG
   modifier: DaL11UG
   rate = kuDIM * DaL11UG
1424. DaL11UL loses partner: DaL11UL <=> RL11UL
   modifier: DaL11UL
   rate = kuDIM * DaL11UL
1425. DaL11CG loses partner: DaL11CG <=> RL11CG
   modifier: DaL11CG
   rate = kuDIM * DaL11CG
1426. DaL11CC loses partner: DaL11CC <=> RL11CC
   modifier: DaL11CC
   rate = kuDIM * DaL11CC
1427. DaL11LG loses partner: DaL11LG <=> RL11LG
   modifier: DaL11LG
   rate = kuDIM * DaL11LG
1428. DaL02UU loses partner: DaL02UU <=> RL02UU
   modifier: DaL02UU
   rate = kuDIM * DaL02UU
1429. DaL02UG loses partner: DaL02UG <=> RL02UG
   modifier: DaL02UG
   rate = kuDIM * DaL02UG
1430. DaL02UL loses partner: DaL02UL <=> RL02UL
   modifier: DaL02UL
   rate = kuDIM * DaL02UL
1431. DaL12UU loses partner: DaL12UU <=> RL12UU
   modifier: DaL12UU
   rate = kuDIM * DaL12UU
1432. DaL12CU loses partner: DaL12CU <=> RL12CU
   modifier: DaL12CU
   rate = kuDIM * DaL12CU
1433. DaL12LU loses partner: DaL12LU <=> RL12LU
   modifier: DaL12LU
   rate = kuDIM * DaL12LU
1434. DaL12UG loses partner: DaL12UG <=> RL12UG
   modifier: DaL12UG
   rate = kuDIM * DaL12UG
1435. DaL12UL loses partner: DaL12UL <=> RL12UL
   modifier: DaL12UL
   rate = kuDIM * DaL12UL
1436. DaL12CG loses partner: DaL12CG <=> RL12CG
   modifier: DaL12CG
   rate = kuDIM * DaL12CG
1437. DaL12CC loses partner: DaL12CC <=> RL12CC
   modifier: DaL12CC
   rate = kuDIM * DaL12CC
1438. DaL12LG loses partner: DaL12LG <=> RL12LG
   modifier: DaL12LG
   rate = kuDIM * DaL12LG
1439. R00UU extra homodimerizes to  Di00UU: R00UU <=> Di00UU
   modifier: R00UU
   rate = kbDIM * R00UU * R00UU
1440. R10UU extra homodimerizes to  Di10UU: R10UU <=> Di10UU
   modifier: R10UU
   rate = kbDIM * R10UU * R10UU
1441. R10CU extra homodimerizes to  Di10CU: R10CU <=> Di10CU
   modifier: R10CU
   rate = kbDIM * R10CU * R10CU
1442. R10LU extra homodimerizes to  Di10LU: R10LU <=> Di10LU
   modifier: R10LU
   rate = kbDIM * R10LU * R10LU
1443. R01UU extra homodimerizes to  Di01UU: R01UU <=> Di01UU
   modifier: R01UU
   rate = kbDIM * R01UU * R01UU
1444. R01UG extra homodimerizes to  Di01UG: R01UG <=> Di01UG
   modifier: R01UG
   rate = kbDIM * R01UG * R01UG
1445. R01UL extra homodimerizes to  Di01UL: R01UL <=> Di01UL
   modifier: R01UL
   rate = kbDIM * R01UL * R01UL
1446. R11UU extra homodimerizes to  Di11UU: R11UU <=> Di11UU
   modifier: R11UU
   rate = kbDIM * R11UU * R11UU
1447. R11CU extra homodimerizes to  Di11CU: R11CU <=> Di11CU
   modifier: R11CU
   rate = kbDIM * R11CU * R11CU
1448. R11LU extra homodimerizes to  Di11LU: R11LU <=> Di11LU
   modifier: R11LU
   rate = kbDIM * R11LU * R11LU
1449. R11UG extra homodimerizes to  Di11UG: R11UG <=> Di11UG
   modifier: R11UG
   rate = kbDIM * R11UG * R11UG
1450. R11UL extra homodimerizes to  Di11UL: R11UL <=> Di11UL
   modifier: R11UL
   rate = kbDIM * R11UL * R11UL
1451. R11CG extra homodimerizes to  Di11CG: R11CG <=> Di11CG
   modifier: R11CG
   rate = kbDIM * R11CG * R11CG
1452. R11CC extra homodimerizes to  Di11CC: R11CC <=> Di11CC
   modifier: R11CC
   rate = kbDIM * R11CC * R11CC
1453. R11LG extra homodimerizes to  Di11LG: R11LG <=> Di11LG
   modifier: R11LG
   rate = kbDIM * R11LG * R11LG
1454. R02UU extra homodimerizes to  Di02UU: R02UU <=> Di02UU
   modifier: R02UU
   rate = kbDIM * R02UU * R02UU
1455. R02UG extra homodimerizes to  Di02UG: R02UG <=> Di02UG
   modifier: R02UG
   rate = kbDIM * R02UG * R02UG
1456. R02UL extra homodimerizes to  Di02UL: R02UL <=> Di02UL
   modifier: R02UL
   rate = kbDIM * R02UL * R02UL
1457. R12UU extra homodimerizes to  Di12UU: R12UU <=> Di12UU
   modifier: R12UU
   rate = kbDIM * R12UU * R12UU
1458. R12CU extra homodimerizes to  Di12CU: R12CU <=> Di12CU
   modifier: R12CU
   rate = kbDIM * R12CU * R12CU
1459. R12LU extra homodimerizes to  Di12LU: R12LU <=> Di12LU
   modifier: R12LU
   rate = kbDIM * R12LU * R12LU
1460. R12UG extra homodimerizes to  Di12UG: R12UG <=> Di12UG
   modifier: R12UG
   rate = kbDIM * R12UG * R12UG
1461. R12UL extra homodimerizes to  Di12UL: R12UL <=> Di12UL
   modifier: R12UL
   rate = kbDIM * R12UL * R12UL
1462. R12CG extra homodimerizes to  Di12CG: R12CG <=> Di12CG
   modifier: R12CG
   rate = kbDIM * R12CG * R12CG
1463. R12CC extra homodimerizes to  Di12CC: R12CC <=> Di12CC
   modifier: R12CC
   rate = kbDIM * R12CC * R12CC
1464. R12LG extra homodimerizes to  Di12LG: R12LG <=> Di12LG
   modifier: R12LG
   rate = kbDIM * R12LG * R12LG
1465. RL00UU extra homodimerizes to  DaL00UU: RL00UU <=> DaL00UU
   modifier: RL00UU
   rate = kbDIM * RL00UU * RL00UU
1466. RL10UU extra homodimerizes to  DaL10UU: RL10UU <=> DaL10UU
   modifier: RL10UU
   rate = kbDIM * RL10UU * RL10UU
1467. RL10CU extra homodimerizes to  DaL10CU: RL10CU <=> DaL10CU
   modifier: RL10CU
   rate = kbDIM * RL10CU * RL10CU
1468. RL10LU extra homodimerizes to  DaL10LU: RL10LU <=> DaL10LU
   modifier: RL10LU
   rate = kbDIM * RL10LU * RL10LU
1469. RL01UU extra homodimerizes to  DaL01UU: RL01UU <=> DaL01UU
   modifier: RL01UU
   rate = kbDIM * RL01UU * RL01UU
1470. RL01UG extra homodimerizes to  DaL01UG: RL01UG <=> DaL01UG
   modifier: RL01UG
   rate = kbDIM * RL01UG * RL01UG
1471. RL01UL extra homodimerizes to  DaL01UL: RL01UL <=> DaL01UL
   modifier: RL01UL
   rate = kbDIM * RL01UL * RL01UL
1472. RL11UU extra homodimerizes to  DaL11UU: RL11UU <=> DaL11UU
   modifier: RL11UU
   rate = kbDIM * RL11UU * RL11UU
1473. RL11CU extra homodimerizes to  DaL11CU: RL11CU <=> DaL11CU
   modifier: RL11CU
   rate = kbDIM * RL11CU * RL11CU
1474. RL11LU extra homodimerizes to  DaL11LU: RL11LU <=> DaL11LU
   modifier: RL11LU
   rate = kbDIM * RL11LU * RL11LU
1475. RL11UG extra homodimerizes to  DaL11UG: RL11UG <=> DaL11UG
   modifier: RL11UG
   rate = kbDIM * RL11UG * RL11UG
1476. RL11UL extra homodimerizes to  DaL11UL: RL11UL <=> DaL11UL
   modifier: RL11UL
   rate = kbDIM * RL11UL * RL11UL
1477. RL11CG extra homodimerizes to  DaL11CG: RL11CG <=> DaL11CG
   modifier: RL11CG
   rate = kbDIM * RL11CG * RL11CG
1478. RL11CC extra homodimerizes to  DaL11CC: RL11CC <=> DaL11CC
   modifier: RL11CC
   rate = kbDIM * RL11CC * RL11CC
1479. RL11LG extra homodimerizes to  DaL11LG: RL11LG <=> DaL11LG
   modifier: RL11LG
   rate = kbDIM * RL11LG * RL11LG
1480. RL02UU extra homodimerizes to  DaL02UU: RL02UU <=> DaL02UU
   modifier: RL02UU
   rate = kbDIM * RL02UU * RL02UU
1481. RL02UG extra homodimerizes to  DaL02UG: RL02UG <=> DaL02UG
   modifier: RL02UG
   rate = kbDIM * RL02UG * RL02UG
1482. RL02UL extra homodimerizes to  DaL02UL: RL02UL <=> DaL02UL
   modifier: RL02UL
   rate = kbDIM * RL02UL * RL02UL
1483. RL12UU extra homodimerizes to  DaL12UU: RL12UU <=> DaL12UU
   modifier: RL12UU
   rate = kbDIM * RL12UU * RL12UU
1484. RL12CU extra homodimerizes to  DaL12CU: RL12CU <=> DaL12CU
   modifier: RL12CU
   rate = kbDIM * RL12CU * RL12CU
1485. RL12LU extra homodimerizes to  DaL12LU: RL12LU <=> DaL12LU
   modifier: RL12LU
   rate = kbDIM * RL12LU * RL12LU
1486. RL12UG extra homodimerizes to  DaL12UG: RL12UG <=> DaL12UG
   modifier: RL12UG
   rate = kbDIM * RL12UG * RL12UG
1487. RL12UL extra homodimerizes to  DaL12UL: RL12UL <=> DaL12UL
   modifier: RL12UL
   rate = kbDIM * RL12UL * RL12UL
1488. RL12CG extra homodimerizes to  DaL12CG: RL12CG <=> DaL12CG
   modifier: RL12CG
   rate = kbDIM * RL12CG * RL12CG
1489. RL12CC extra homodimerizes to  DaL12CC: RL12CC <=> DaL12CC
   modifier: RL12CC
   rate = kbDIM * RL12CC * RL12CC
1490. RL12LG extra homodimerizes to  DaL12LG: RL12LG <=> DaL12LG
   modifier: RL12LG
   rate = kbDIM * RL12LG * RL12LG

Rules and equations
- Ke1 = K * Ke / K1
- K45P = K45 / floc
- KcgP = Kcg / floc
- ku = kb * K
- ko = kc / Ke
- k1b = k1u / K1
- k1o = k1c / Ke1
- kkin68 = kkin
- kptp68 = kptp
- kb45 = ku45 / K45
- kb68 = kb45
- ku68 = ku45
- kbcg = kucg / Kcg
- ku45M = ku45
- kb45P = ku45M / K45P
- kb68P = kb45P
- ku68M = ku45M
- kucgM = kucg
- kbcgP = kucgM / KcgP
- SumM = R00UU + R10UU + R10CU + R10LU + R01UU + R01UG + R01UL + R11UU + R11CU + R11LU + R11UG + R11UL + R11CG + R11CC + R11LG + R02UU + R02UG + R02UL + R12UU + R12CU + R12LU + R12UG + R12UL + R12CG + R12CC + R12LG
- SumML = RL00UU + RL10UU + RL10CU + RL10LU + RL01UU + RL01UG + RL01UL + RL11UU + RL11CU + RL11LU + RL11UG + RL11UL + RL11CG + RL11CC + RL11LG + RL02UU + RL02UG + RL02UL + RL12UU + RL12CU + RL12LU + RL12UG + RL12UL + RL12CG + RL12CC + RL12LG
- PY = Rc10UU + Rc10CU + Rc10LU + RcL10UU + RcL10CU + RcL10LU + R10UU + R10CU + R10LU + RL10UU + RL10CU + RL10LU + Di10UU + Di10CU + Di10LU + Da10UU + Da10CU + Da10LU + DiL10UU + DiL10CU + DiL10LU + DaL10UU + DaL10CU + DaL10LU + 1 * (Rc01UU + Rc01UG + Rc01UL + RcL01UU + RcL01UG + RcL01UL + R01UU + R01UG + R01UL + RL01UU + RL01UG + RL01UL + Di01UU + Di01UG + Di01UL + Da01UU + Da01UG + Da01UL + DiL01UU + DiL01UG + DiL01UL + DaL01UU + DaL01UG + DaL01UL) + 2 * (Rc11UU + Rc11CU + Rc11LU + Rc11UG + Rc11UL + Rc11CG + Rc11CC + Rc11LG + RcL11UU + RcL11CU + RcL11LU + RcL11UG + RcL11UL + RcL11CG + RcL11CC + RcL11LG + R11UU + R11CU + R11LU + R11UG + R11UL + R11CG + R11CC + R11LG + RL11UU + RL11CU + RL11LU + RL11UG + RL11UL + RL11CG + RL11CC + RL11LG + Di11UU + Di11CU + Di11LU + Di11UG + Di11UL + Di11CG + Di11CC + Di11LG + Da11UU + Da11CU + Da11LU + Da11UG + Da11UL + Da11CG + Da11CC + Da11LG + DiL11UU + DiL11CU + DiL11LU + DiL11UG + DiL11UL + DiL11CG + DiL11CC + DiL11LG + DaL11UU + DaL11CU + DaL11LU + DaL11UG + DaL11UL + DaL11CG + DaL11CC + DaL11LG) + 2 * (Rc02UU + Rc02UG + Rc02UL + RcL02UU + RcL02UG + RcL02UL + R02UU + R02UG + R02UL + RL02UU + RL02UG + RL02UL + Di02UU + Di02UG + Di02UL + Da02UU + Da02UG + Da02UL + DiL02UU + DiL02UG + DiL02UL + DaL02UU + DaL02UG + DaL02UL) + 3 * (Rc12UU + Rc12CU + Rc12LU + Rc12UG + Rc12UL + Rc12CG + Rc12CC + Rc12LG + RcL12UU + RcL12CU + RcL12LU + RcL12UG + RcL12UL + RcL12CG + RcL12CC + RcL12LG + R12UU + R12CU + R12LU + R12UG + R12UL + R12CG + R12CC + R12LG + RL12UU + RL12CU + RL12LU + RL12UG + RL12UL + RL12CG + RL12CC + RL12LG + Di12UU + Di12CU + Di12LU + Di12UG + Di12UL + Di12CG + Di12CC + Di12LG + Da12UU + Da12CU + Da12LU + Da12UG + Da12UL + Da12CG + Da12CC + Da12LG + DiL12UU + DiL12CU + DiL12LU + DiL12UG + DiL12UL + DiL12CG + DiL12CC + DiL12LG + DaL12UU + DaL12CU + DaL12LU + DaL12UG + DaL12UL + DaL12CG + DaL12CC + DaL12LG)
- Ub = Rc11CC + Rc12CC + RcL11CC + RcL12CC + R11CC + R12CC + RL11CC + RL12CC + Di11CC + Di12CC + Da11CC + Da12CC + DiL11CC + DiL12CC + DaL11CC + DaL12CC + Rc10CU + Rc11CU + Rc12CU + RcL10CU + RcL11CU + RcL12CU + R10CU + R11CU + R12CU + RL10CU + RL11CU + RL12CU + Di10CU + Di11CU + Di12CU + Da10CU + Da11CU + Da12CU + DiL10CU + DiL11CU + DiL12CU + DaL10CU + DaL11CU + DaL12CU + Rc10LU + Rc11LU + Rc12LU + RcL10LU + RcL11LU + RcL12LU + R10LU + R11LU + R12LU + RL10LU + RL11LU + RL12LU + Di10LU + Di11LU + Di12LU + Da10LU + Da11LU + Da12LU + DiL10LU + DiL11LU + DiL12LU + DaL10LU + DaL11LU + DaL12LU + Rc11CG + Rc12CG + RcL11CG + RcL12CG + R11CG + R12CG + RL11CG + RL12CG + Di11CG + Di12CG + Da11CG + Da12CG + DiL11CG + DiL12CG + DaL11CG + DaL12CG + Rc11LG + Rc12LG + RcL11LG + RcL12LG + R11LG + R12LG + RL11LG + RL12LG + Di11LG + Di12LG + Da11LG + Da12LG + DiL11LG + DiL12LG + DaL11LG + DaL12LG
- PYNorm = PY / PYMax
- UbNorm = Ub / (UbMax * CblFactor)

Parameters
Ltot = 0; RT = 0.83; CblT = 0.01464; Grb2T = 3.32; K = 3.38608; Ke = 32; K1 = 52; kptp = 0.016; kkin = 0.289502; K45 = 0.201361; Kcg = 0.006356; ku45 = 0.001011
kucg = 0.309271; kb = 5; kc = 10; kuDIM = 1.0546; kbDIM = 200; k1u = 0.15; k1c = 10; PYMax = 2.34538; UbMax = 0.014306; floc = 20000; CblWT = 0.01464; CblFactor = 1